Organism: Synechococcus sp. (strain CC9311)

Sub-pathway: CoA from (R)-pantothenate
Step 4 of 5: Phosphopantetheine adenylyltransferase, gene coaD (sync_1362), UniProt Q0IAF3, EC 2.7.7.3
  (R)-4'-phosphopantetheine + ATP + H(+) = 3'-dephospho-CoA + diphosphate [RHEA:19801]
  Cofactors: Mg(2+)
  Location: Cytoplasm
  Evidence for the pathway: by sequence model

Pathway: coenzyme A biosynthesis (cofactor biosynthesis) in Synechococcus sp. (strain CC9311).
